DDT-dehydrochlorinase
Rhea reaction RHEA:19217

Enzyme classification: EC 4.5.1.1, DDT-dehydrochlorinase
Equation: 1,1,1-trichloro-2,2-bis(4-chlorophenyl)ethane = 1,1-dichloro-2,2-bis(4-chlorophenyl)ethylene + chloride + H(+)
Left side:
- 1,1,1-trichloro-2,2-bis(4-chlorophenyl)ethane [DDT]: CHEBI:16130; formula C14H9Cl5, charge 0; SMILES Clc1ccc(C(c2ccc(Cl)cc2)C(Cl)(Cl)Cl)cc1
Right side:
- 1,1-dichloro-2,2-bis(4-chlorophenyl)ethylene [DDE]: CHEBI:16598; formula C14H8Cl4, charge 0; SMILES ClC(Cl)=C(c1ccc(Cl)cc1)c1ccc(Cl)cc1
- chloride: CHEBI:17996; formula Cl, charge -1; SMILES [Cl-]
- H(+) [hydron]: CHEBI:15378; formula H, charge 1; SMILES [H+]
Reaction SMILES (left to right): ClC1=CC=C(C(C2=CC=C(Cl)C=C2)C(Cl)(Cl)Cl)C=C1>>ClC1=CC=C(C(C2=CC=C(Cl)C=C2)=C(Cl)Cl)C=C1.[Cl-].[H+]
Status: approved, chemically balanced.
Gene Ontology function: GO:0018833 DDT-dehydrochlorinase activity
Cross-references: MetaCyc DDT-DEHYDROCHLORINASE-RXN; KEGG R04522

Enzymes curated in Swiss-Prot (8 proteins, 7 organisms):
- Anopheles gambiae (African malaria mosquito): GstD1, Glutathione S-transferase 1, isoform C (Q93112; experimental; PMID:9164846); GstD1, Glutathione S-transferase 1, isoform D (Q93113; experimental; PMID:9164846)
- Drosophila melanogaster (Fruit fly): GstD1, Glutathione S-transferase D1 (P20432; experimental; PMID:20417639)
- Drosophila erecta (Fruit fly): GstD1, Glutathione S-transferase 1-1 (P30104)
- Drosophila mauritiana (Fruit fly): GstD1, Glutathione S-transferase 1-1 (P67804)
- Drosophila sechellia (Fruit fly): GstD1, Glutathione S-transferase 1-1 (P30106)
- Drosophila simulans (Fruit fly): GstD1, Glutathione S-transferase 1-1 (P67805)
- Drosophila teissieri (Fruit fly): GstD1, Glutathione S-transferase 1-1 (P30107)

Literature: PMID:9164846, PMID:20417639
